Sunflower WRINKLED1 Transcription Factor Regulates Fatty Acid Biosynthesis Genes through an AW Box Binding Sequence with a Particular Base Bias
The Sunflower WRINKLED1 Transcription Factor Regulates Fatty Acid Biosynthesis Genes through an AW Box Binding Sequence with a Particular Base Bias. Rosario Sánchez, et al. Plants (Basel). 2022 Apr;11(7):972. PMC9002759, F7

Sunflower WRI1 target genes in the seed plastidial fatty acid biosynthetic pathway. WRI1 regulation of the sunflower gene isoforms studied here in EMSAs and the resulting active consensus sunflower AW box motif can be used to summarize the coordinated co-regulation of the pathway by WRI1: blue background, WRI1–EMSA positive; red background, WRI1–EMSA negative; blue outline, WRI1–EMSA smear, probably positive; dashed-red outline, WRI1–EMSA smear, probably negative; solid red outline, AW box motif outside the 5′–UTR and predicted not to be bound by WRI1; orange background, absence of a WRI1 AW box motif; black outline, AW box motif not present in the CAS−6 line according to the Heliagene database.
